Pathway figure: FGF-2–dependent signaling activated in aged human skeletal muscle promotes intramuscular adipogenesis
Paper: FGF-2–dependent signaling activated in aged human skeletal muscle promotes intramuscular adipogenesis. Sebastian Mathes, et al. Proc Natl Acad Sci U S A. 2021 Sep 14;118(37):e2021013118. PMC8449320, F7
Possible Homo sapiens genes, matched automatically to the figure's text: JUN, SPARC, FAP
Possible Mus musculus genes, matched automatically to the figure's text: Jun, Sparc, Fap

Caption: An FGF-2 signaling pathway promotes intramuscular adipogenesis in the aged skeletal muscle. Binding of fibroblast growth factor-2 (FGF-2) phosphorylates the intracellular tyrosine kinase domain of fibroblast growth factor receptor (FGFR), which activates intracellular signaling pathways including MAPK/ERK kinase 1/2 (MEK1/2) to phosphorylate extracellular signal-regulated kinases (ERK1/2; p44/42 MAPK). MAPK activity increases both the abundance of Fosl1 and transactivating capacities of the Fos–Jun heterodimer. Phosphorylation of Fos-related antigen (FRA-1) enhances its binding to the activator protein-1 (AP-1) DNA-binding site located in the miR-29a promoter to stimulate transcription. In the aged skeletal muscle, enhanced FGF-2 signaling increases phosphorylated FRA-1 levels, which in turn promote miR-29a expression. Enhanced miR-29a levels stimulate differentiation of FAPs into adipocytes via the reduction of SPARC, promoting IMAT formation.
